Curated chemical-gene interactions, Comparative Toxicogenomics Database
Organism: Leptopilina boulardi

Effects on cell and tissue processes:
- the compound results in increased biological process involved in symbiotic interaction, in Genitalia, Female (PMID 32526592)

Compound: Chlorpyrifos (MeSH D004390)
